Organism: Homo sapiens
Source: UniProt tissue, tissue

Members (19):
- DUOX2, DUOXA2, EPPK1, IGF2BP2, ITGA11, KLK1, KLK7, LCN1, MEPE, MSMB, MUC4, MUCL1, NAA15, NDFIP1, PKP4, SLC17A5, TOR3A, TSLP, USH2A

Category: Salivary glands